A KEGG ortholog group

Diseases
  Inflammatory poikiloderma with hair abnormalities and acral keratoses (H02713)

Functional classification
  KEGG Orthology (KO) > Brite Hierarchies > Protein families: genetic information processing > Ribosome biogenesis
  Ribosome biogenesis > Eukaryotic type > Pre-40S particles > Export and cytoplasmic maturation factors

This ortholog is protein LTV1.
KEGG ortholog K14798
Symbol: LTV1

Genes in model organisms
  Homo sapiens (human): LTV1
  Mus musculus (house mouse): Ltv1
  Drosophila melanogaster (fruit fly): LTV1
  Caenorhabditis elegans (nematode): T23D8.3
  Saccharomyces cerevisiae (budding yeast): LTV1
  Arabidopsis thaliana (thale cress): AT3G49990
  Rattus norvegicus (rat): Ltv1
  Danio rerio (zebrafish): ltv1
  Schizosaccharomyces pombe (fission yeast): ltv1
  Oryza sativa japonica (Japanese rice): 4332942

References
  Seiser RM et al. Ltv1 is required for efficient nuclear export of the ribosomal small subunit in Saccharomyces cerevisiae. Genetics 174:679-91 (2006) PMID:16888326
